# Fatty-acyl-AMP ligase ecdI (gene ECDI, UniProt K0E2F3, HMDBP13371); also called Echinocandin B biosynthetic cluster protein I

Organism: Aspergillus sp. ATCC 58397
EC: 6.2.1.-
Specific function: Fatty-acyl-AMP ligase; part of the gene cluster that mediates the biosynthesis of echinocandin B, a fungal lipidated cyclic hexapeptide that acts as an antifungal agent (PubMed:22998630). Linoleoyl-AMP, produced by the fatty-acyl-AMP ligase ecdI, is transferred to the initiation carrier domain (T0) of ecdA (PubMed:22998630). The linoleoyl-S-phosphopantetheinyl-T0 is sequentially extended with L-ornithine, L-threonine, L-proline, L-homotyrosine, L-threonine, and 4R-methyl-L-proline to form the linear hexapeptide (PubMed:22998630). Thereafter, the terminal condensation (C7) performs macrocyclization of the NRPS product and the cyclic scaffold is released from ecdA (PubMed:22998630). All six of the amino acid residues are hydroxylated, including 4R,5R-dihydroxy-L-ornithine, 4R-hydroxyl-L-proline, 3S,4S-dihydroxy-L-homotyrosine, and 3S-hydroxyl-4S-methyl-L-prolin (PubMed:22998630). In the pathway, all the hydroxylation reactions are proposed to occur following completion of the cyclic peptide, so the unhydroxylated precursor produced by ecdA will undergo six rounds of hydroxylation (PubMed:22998630). Five hydroxylase genes (ecdG, ecdH, ecdK, htyE and htyF) are embedded within the echinocandin B (ecd) and L-homotyrosine (hty) clusters (PubMed:22998630).
Domains: AMP-binding (PF00501), DUF4009 (PF13193)

## Associated metabolites
Echinocandin B

## Gene Ontology
Molecular function: ATP binding; ligase activity

## References
PMID 22998630